A KEGG ortholog group

[Pathways]
- Two-component system (map02020)
- Cell cycle - Caulobacter (map04112)

[Functional classification]
- KEGG Orthology (KO) > Brite Hierarchies > Protein families: signaling and cellular processes > Two-component system
- Two-component system > Cell cycle family > PleC-PleD (cell fate control)

The ortholog described above: two-component system, cell cycle response regulator DivK
KEGG ortholog K11443
Symbol: divK

[Cross-references]
- COG: COG0784
- GO: 0000156

[References]
- Hecht GB et al. An essential single domain response regulator required for normal cell division and differentiation in Caulobacter crescentus. EMBO J 14:3915-24 (1995) PMID:7664732
- Paul R et al. Allosteric regulation of histidine kinases by their cognate response regulator determines cell fate. Cell 133:452-61 (2008) PMID:18455986 [Caulobacter]
